Organism: Homo sapiens
Source: CORUM
Cell line: human spermatozoa
Purification: far western blotting; western blot; ion exchange chromatography
Reference: PMID 12135876

Subunits (3):
- CALM1 (calmodulin 1): Calmodulin-1
- PDE1A (phosphodiesterase 1A): Dual specificity calcium/calmodulin-dependent 3',5'-cyclic nucleotide phosphodiesterase 1A
- PDE3A (phosphodiesterase 3A): cGMP-inhibited 3',5'-cyclic phosphodiesterase 3A

Complex: CALM1-PDE1A-PDE3A complex
Human sperm PDEs are associated with the plasma membrane (50%–60%) as well as with the particulate fraction (30%–50%) and have more affinity for cAMP than cGMP. PDE1A, a variant of PDE1, is localized on the equatorial segment of the sperm head as well as on the mid and principal pieces of the flagellum, and PDE3A is found on the postacrosomal segment of the sperm head. Calmodulin is tightly bound to PDE1A and permanently activated in human spermatozoa (PMID: 12135876). Since the authors did not specify calmodulin, we used isoform CALM1.
Functions: 3',5'-cyclic-nucleotide phosphodiesterase activity; 3',5'-cGMP-inhibited cyclic-nucleotide phosphodiesterase activity; calmodulin binding
Drugs: Milrinone, a PDE3 inhibitor, increased intracellular levels of cAMP by about 15% but did not affect sperm functions, possibly because PDE3 represents only a small proportion of the sperm total PDE activity (PMID: 12135876). Dipyridamole is a non-selective phosphodiesterase (PDE) inhibitor and protects from alpha-Syn-induced toxicity. Neuroprotective efficacy of dipyridamole in human patients appears unlikely, since it does not penetrate the blood-brain barrier. It has little effects on cAMP but mainly elevates cGMP levels. PDE1A and PDE1C isoforms are the relevant therapeutic targets of vinpocetine (PMID: 28904388). The activities of PDE1C, 3A, and 3B were directly inhibited by amlexanox (PMID: 32504661).
